Organism: Natronomonas pharaonis (strain ATCC 35678 / DSM 2160 / CIP 103997 / JCM 8858 / NBRC 14720 / NCIMB 2260 / Gabara) (Halobacterium pharaonis)

Member: GTP-dependent dephospho-CoA kinase, gene NP_5076A, UniProt Q3IMM9, EC 2.7.1.237
  3'-dephospho-CoA + GTP = GDP + CoA + H(+) [RHEA:61156]
  Function: Catalyzes the GTP-dependent phosphorylation of the 3'-hydroxyl group of dephosphocoenzyme A to form coenzyme A (CoA).
  Evidence for the pathway: by sequence model
Member: Probable L-aspartate decarboxylase, gene mfnA (NP_1194A), UniProt Q3IT46, EC 4.1.1.11
  L-aspartate + H(+) = beta-alanine + CO2 [RHEA:19497]
  Cofactors: pyridoxal 5'-phosphate
  Evidence for the pathway: by sequence model
Member: 3-methyl-2-oxobutanoate hydroxymethyltransferase, gene panB (NP_4334A), UniProt Q3INP4, EC 2.1.2.11
  (6R)-5,10-methylene-5,6,7,8-tetrahydrofolate + 3-methyl-2-oxobutanoate + H2O = 2-dehydropantoate + (6S)-5,6,7,8-tetrahydrofolate [RHEA:11824]
  Cofactors: Mg(2+)
  Location: Cytoplasm
  Function: Catalyzes the reversible reaction in which hydroxymethyl group from 5,10-methylenetetrahydrofolate is transferred onto alpha-ketoisovalerate to form ketopantoate.
  Evidence for the pathway: by sequence model

Pathway: coenzyme A biosynthesis (cofactor biosynthesis) in Natronomonas pharaonis (strain ATCC 35678 / DSM 2160 / CIP 103997 / JCM 8858 / NBRC 14720 / NCIMB 2260 / Gabara) (Halobacterium pharaonis).
